OR8A1
Organism: Homo sapiens
Identifier: Q8NGG7
Protein name: Olfactory receptor 8A1

Regulation collected from pathway and interaction resources:
LHX2 (LIM/homeobox protein Lhx2) induces transcription of OR8A1 [Pavlidis2021; PMID 15173589, 17350283]

Intercellular roles and location: cell surface, intracellular, plasma membrane, receptor, transmembrane